Bifunctional aspartate aminotransferase and glutamate/aspartate-prephenate aminotransferase (PAT, UniProt Q9SIE1)

Organism: Arabidopsis thaliana
EC: 2.6.1.1; 2.6.1.78; 2.6.1.79

Reactions catalysed
Prephenate + L-Glutamic acid <=> L-Arogenate + Oxoglutaric acid

Function
Prokaryotic-type aspartate aminotransferase. Has also a prenate transaminase activity. Involved in the aromatic amino acids biosynthesis pathway via the arogenate route. Required for the transamination of prephenate into arogenate. Required for early development of the embryo.